Biosynthetic pathway of amorphadiene production in Y. lipolytica
Debottlenecking mevalonate pathway for antimalarial drug precursor amorphadiene biosynthesis in Yarrowia lipolytica. Monireh Marsafari, et al. Metab Eng Commun. 2020 Jun;10:e00121. PMC6957783, F1

Biosynthetic pathway of amorphadiene production in Y. lipolytica. In the MVA pathway, acetoacetyl-CoA thiolase (ACCT), 3-hydroxyl-3-methyglutaryl CoA synthase (HMGS), 3-hydroxyl-3-methyglutaryl CoA reductase (HMG1), mevalonate kinase (MVK), mevalonate-5-phosphate kinase (PMK), mevalonate pyrophosphate decarboxylase (MVD1) and IPP isomerase (IPI) all play important roles. Gene, enzyme and metabolite symbols: FFA, free fatty acids; ACS2, acetyl-coA synthetase; POX1-6, fatty acyl-CoA oxidases; MFE2, multifunctional enzyme type 2; POT1, 3-ketoacyl-CoA thiolase; ERG10 (ACCT and PAT1), Acetyl-CoA C-acetyltransferase; ERG13 (HMGS), 3-hydroxy-3-methylglutaryl-CoA synthase; HMG 1, 2, HMG-CoA reductase; ERG12 (MVK), Mevalonate kinase; ERG8 (PMK), Phosphomevalonate kinase; ERG19 (MVD1), Mevalonate pyrophosphate decarboxylase; ERG20 (FPP1), Farnesyl pyrophosphate synthetase; SQS, Squalene synthase; AMD, Amorphadiene synthase.

Text mining of the figure suggests these Homo sapiens genes: HMGB2, HMGB1, MVK, PMVK
